Compound: NAC-Diketide
KEGG compound C12089

## Properties
Formula: C15H17NO4S
Exact mass: 307.0878
Mol weight: 307.3648

## Cross-references
PubChem: 14238
ChEBI: 29646
NIKKAJI: J2.780.251F
